Thermodynamics of the reactions of mannose-6-phosphate isomerase (EC 5.3.1.8), NIST TECRDB

D-mannose 6-phosphate(aq) = D-fructose 6-phosphate(aq)
  Tewari Y.B.; Steckler D.K.; Goldberg R.N.; J. Biol. Chem.; 263 3664 (1988). Method: calorimetry. Buffer: Tris (0.1 mol dm-3).
  - ΔH 8.46 kJ/mol, T 298.15 K, pH 8.50
  - ΔH 8.71 kJ/mol, T 304.74 K, pH 8.50
  - K' 1.03, T 304.75 K, pH 8.5, rating A
  - K' 0.99, T 298.15 K, pH 8.5, rating A
D-mannose 6-phosphate(aq) = D-fructose 6-phosphate(aq)
  Noltmann E.; Bruns F.H.; Biochem. Z.; 330 514 (1958). Method: spectrophotometry. Buffer: acetate.
  - K' 1.8, T 310.15 K, pH 5.9, rating C
D-mannose 6-phosphate(aq) = D-fructose 6-phosphate(aq)
  Slein M.W.; J. Biol. Chem.; 186 753 (1950). Method: spectrophotometry. Buffer: barbital (0.05 mol dm-3).
  - K' 1.5, T 303.15 K, pH 7.4, rating B